Pathway figure: Coagulation and Complement Factors for Mast Cell Activation in the Pathogenesis of Chronic Spontaneous Urticaria
Paper: The Role of Coagulation and Complement Factors for Mast Cell Activation in the Pathogenesis of Chronic Spontaneous Urticaria. Yuhki Yanase, et al. Cells. 2021 Jul;10(7):1759. PMC8306267, F2
Possible Homo sapiens genes, matched automatically to the figure's text: F2, PLG, C3, C5

Caption: The extrinsic coagulation pathway and activation of PARs and complements by active form of coagulation factors. PARs, C3aR and C5aR are expressed on the surfaces of skin mast cells and peripheral basophils. Since FVIIa, FXa, FIIa and plasmin are serine proteases, FVIIa activates target cells via PAR-2. FXa and FIIa activate various types of cells via PAR-1,2,3 and PAR 1,3,4, respectively. Fibrin is also able to promote an inflammatory response via Toll-like receptor (TLR)-4. Moreover, activated coagulation factors (FXa and FIIa) produce C5a and C5b from C5, and C3a and C3b from C3.
